pentose phosphate pathway

Organisms with evidence: Arabidopsis thaliana
Source: PlantCyc 17.0

Identifier: PENTOSE-P-PWY
Pathway class: Pentose Phosphate Pathways
Sub-pathways: pentose phosphate pathway (oxidative branch) I; pentose phosphate pathway (non-oxidative branch) I
Linked pathways: β-D-glucose 6-phosphate -> sucrose degradation III (sucrose invertase)
References: PMID 19744161, 12228497

Summary:
General Information: The pentose phosphate pathway is an alternative way of oxidizing glucose. This oxidation is coupled with NADPH synthesis. The pathway has two primary reaction sequences: the pentose phosphate pathway (oxidative branch) I and the pentose phosphate pathway (non-oxidative branch). In the former, β-D-glucose 6-phosphate is oxidized to D-ribulose 5-phosphate; this step is the source of reducing equivalents for biosynthesis reactions in the shape of NADPH. The subsequent non-oxidative portion represents a series of transaldolase and transketolase reactions, in which D-ribulose 5-phosphate is converted into β-D-fructofuranose 6-phosphate and D-glyceraldehyde 3-phosphate. As a result this pathway is a source of reducing power and is also important for the conversion of hexoses to pentoses. This pathway is usually understood to be cytosolic. However, it was shown in spinach that the complete set of pentose phosphate pathway enzymes could be found in the chloroplasts of leaf cells, whereas only enzymes covering the first two steps of the pathway could be found in the cytosol [PMID 12228497].

Reaction steps:
[pentose phosphate pathway (oxidative branch) I]
1. D-glucopyranose 6-phosphate + NADP+ => 6-phospho D-glucono-1,5-lactone + NADPH + H+ (EC 1.1.1.49; GLU6PDEHYDROG-RXN)
   enzyme: glucose-6-phosphate 1-dehydrogenase [Arabidopsis thaliana], encoded by G6PD1 (AT5G35790), G6PD3 (AT1G24280), G6PD2 (AT5G13110); located in plastid; evidence: PMID 15634201. Note: The enzyme encoded by this gene was recombinant expressed in E. coli and purified by affinity chromatography. The enzyme lost activity rapidly upon storage at 4°C, -20°C with or without 20% glycerol, or -80°C following snap-freezing. It utilized NADP+ but not NAD+ in a concentration-dependent manner and showed a concentration- dependent competitive inhibition by NADPH indicative of feedback inhibition by NADPH.
   enzyme: glucose-6-phosphate 1-dehydrogenase [Arabidopsis thaliana], encoded by G6PD6 (AT5G40760), G6PD5 (AT3G27300); located in cytosol; evidence: PMID 15634201. Note: The enzyme encoded by this gene was recombinant expressed in E. coli and purified by affinity chromatography. The enzyme lost activity rapidly upon storage at 4°C, -20°C with or without 20% glycerol, or -80°C following snap-freezing. It utilized NADP+ but not NAD+ in a concentration-dependent manner and showed a concentration- dependent competitive inhibition by NADPH indicative of feedback inhibition by NADPH.
2. 6-phospho D-glucono-1,5-lactone + H2O => H+ + D-gluconate 6-phosphate (EC 3.1.1.31; 6PGLUCONOLACT-RXN)
   no enzyme is linked to this step in the database
3. D-gluconate 6-phosphate + NADP+ => D-ribulose 5-phosphate + CO2 + NADPH (EC 1.1.1.44; RXN-9952)
   no enzyme is linked to this step in the database
[pentose phosphate pathway (non-oxidative branch) I]
4. D-ribulose 5-phosphate <=> D-xylulose 5-phosphate (EC 5.1.3.1; RIBULP3EPIM-RXN)
   no enzyme is linked to this step in the database
5. D-ribulose 5-phosphate <=> D-ribose 5-phosphate (EC 5.3.1.6; RIB5PISOM-RXN)
   enzyme: ribose-5-phosphate isomerase [Arabidopsis thaliana], encoded by AT2G01290
6. D-ribose 5-phosphate + D-xylulose 5-phosphate <=> D-sedoheptulose 7-phosphate + D-glyceraldehyde 3-phosphate (EC 2.2.1.1; 1TRANSKETO-RXN)
   enzyme: transketolase [Arabidopsis thaliana], encoded by AT2G45290, AT3G60750
   follows step 4
7. D-sedoheptulose 7-phosphate + D-glyceraldehyde 3-phosphate <=> β-D-fructofuranose 6-phosphate + D-erythrose 4-phosphate (EC 2.2.1.2; TRANSALDOL-RXN)
   enzyme: transaldolase [Arabidopsis thaliana], encoded by AT2G45290
8. D-erythrose 4-phosphate + D-xylulose 5-phosphate <=> β-D-fructofuranose 6-phosphate + D-glyceraldehyde 3-phosphate (EC 2.2.1.1; 2TRANSKETO-RXN)
   enzyme: transketolase [Arabidopsis thaliana], encoded by AT3G60750

Genes (8): G6PD1, G6PD3, G6PD2, G6PD6, G6PD5, AT2G01290, AT2G45290, AT3G60750
